# Cobalamin regulon

Organism: Bacteroides uniformis ATCC 8492
Source: RegPrecise 3
Regulator type: RNA regulatory element
Size: 26 genes in 5 operons
Method: comparative genomics reconstruction; positions are relative to the first gene's start codon

Regulated operons:
- btuB3-BACUNI_02914-cbiK-btuN-btuS-btuV-btuT-btuU-btuB4-cbiK. Element: ATCTTTGTCCCAGTT... at -329 (score 99.4). Genes: btuB3 (BACUNI_02913): Outer membrane vitamin B12 receptor BtuB; BACUNI_02914: Hypothetical protein; cbiK (BACUNI_02915): Sirohydrochlorin cobaltochelatase CbiK (EC 4.99.1.3); btuN (BACUNI_02916): Optional hypothetical component of the B12 transporter BtuN; btuS (BACUNI_02917): B12-related chelatase BtuS; btuV (BACUNI_02918): Predicted component of B12-related transporter; btuT (BACUNI_02919): Hypothetical transporter BtuT for various metalloporphyrins; btuU (BACUNI_02920): Predicted component of B12-related transporter; btuB4 (BACUNI_02921): B12-regulated TonB-dependent outer membrane receptor; cbiK (BACUNI_02922): Sirohydrochlorin cobaltochelatase CbiK (EC 4.99.1.3).
- pccC-pccA-pccB-cbtD. Element: TTATCTTTGCCCGCG... at -341 (score 99.2). Genes: pccC (BACUNI_02911): Biotin carboxylase of propionyl-CoA carboxylase (EC 6.3.4.14); pccA (BACUNI_02910): Biotin carboxyl carrier protein of propionyl-CoA carboxylase; pccB (BACUNI_02909): Propionyl-CoA carboxylase beta chain (EC 6.4.1.3); cbtD (BACUNI_02908): Predicted cobalt transporter in Bacteroides_Porphyromonas.
- BACUNI_02897-BACUNI_02896-BACUNI_02895-BACUNI_02894-btuB2-btuF2-btuC2-btuD2-BACUNI_02889. Element: AATTTTGCAGTCGGG... at -336 (score 110). Genes: BACUNI_02897: Hypothetical protein; BACUNI_02896: Putative cell surface protein; BACUNI_02895: Putative cell wall biogenesis protein secretory protein; BACUNI_02894: Putative surface layer protein secretory protein; btuB2 (BACUNI_02893): Outer membrane vitamin B12 receptor BtuB; btuF2 (BACUNI_02892): Vitamin B12 ABC transporter, B12-binding component BtuF1; btuC2 (BACUNI_02891): Vitamin B12 ABC transporter, permease component BtuC1; btuD2 (BACUNI_02890): Vitamin B12 ABC transporter, ATPase component; BACUNI_02889: Hypothetical protein.
- BT1483. Element: TATCTTTGTCATGCA... at 2122 (score 106.2). Genes: BT1483 (BACUNI_01435): two-component system sensor histidine kinase.
- btuB1-BACUNI_04578. Element: CCTATCTTTGTCCAC... at -100 (score 103.5). Genes: btuB1 (BACUNI_04579): Outer membrane vitamin B12 receptor BtuB; BACUNI_04578: Hypothetical protein.

Biological process: Cobalamin biosynthesis
Effector: Adenosylcobalamin
Regulator family: RF00174
Regulog: Cobalamin - Bacteroidaceae
